Candidate Homo sapiens genes, from OCR of the figure and alias matching: CCL2, NFKBIA, RELA, TNF, NFKB1, IL6

Caption: Arrows indicate activation of the signaling pathway; the “┤” signs indicate pathway inhibition. Exposure to Tat alone increases IκB phosphorylation/degradation and NF-κB transcriptional activity, and additionally increases [Ca2+]i in astrocytes . Although morphine treatment alone fails to significantly activate NF-κB in astrocytes, in combination with Tat it can potentiate Tat-induced increases in [Ca2+]i at sites upstream of NF-κB . How [Ca2+]i affects IκB degradation in the present study is uncertain (?), but may involve increased oxidative stress , and decreased proteasome activity.
Paper: Morphine Exacerbates HIV-1 Tat-Induced Cytokine Production in Astrocytes through Convergent Effects on [Ca2+]i, NF-κB Trafficking and Transcription. Nazira El-Hage, et al. PLoS One. 2008;3(12):e4093. PMC2605563, Figure 7
Pathway figure: Morphine Exacerbates HIV-1 Tat-Induced Cytokine Production in Astrocytes through Convergent Effects on [Ca2+]i, NFKB Trafficking and Transcription
